AppppA (cpd00924) in ModelSEED biochemistry

formula C20H24N10O19P4, charge -4, mass 832.0; SMILES Nc1ncnc2c1ncn2[C@@H]1O[C@H](COP(=O)([O-])OP(=O)([O-])OP(=O)([O-])OP(=O)([O-])OC[C@H]2O[C@@H](n3cnc4c(N)ncnc43)[C@H](O)[C@@H]2O)[C@@H](O)[C@H]1O; InChIKey YOAHKNVSNCMZGQ-XPWFQUROSA-J

Synonyms: 5',5'''-diadenosine tetraphosphate; bis(5'-adenosyl) tetraphosphate; Ap4A; P(1),P(4)-bis(5'-adenosyl) tetraphosphate; P(1),P(4)-bis(5'-adenosyl) tetraphosphate tetraanion; P(1),P(4)-bis(5'-adenosyl)tetraphosphate; P1,P4-Bis(5'-adenosyl) tetraphosphate; P1,P4-Bis(5'-adenosyl)tetraphosphate

KEGG C01260; MetaCyc ADENOSYL-P4; ChEBI 58141; BiGG ap4a

Formed in:
- ATP + ADP + H+ <=> Phosphate + AppppA (rxn00096, EC 2.7.7.53)
- ATP + APS => Sulfate + AppppA (rxn01184, EC 2.7.7.53)
- 2 ATP + H+ <=> PPi + AppppA (rxn26140, EC 2.7.7.-)
Consumed in:
- H2O + AppppA => 2 ADP + 2 H+ (rxn00095, EC 3.6.1.41)
- H2O + AppppA => ATP + AMP + 2 H+ (rxn00133, EC 3.6.1.17, 3.6.1.61)
- H2O + Phosphate + AppppA => ADP + GTP + 3 H+ (rxn12854)